MNXR193269: beta-ketoacyl-[acyl-carrier-protein] synthase II

Reaction: a (6S)-6-methyloctanoyl-[acp] (MNXM1133922) + H(+) (MNXM1) + a malonyl-[acp] (MNXM731939) = an (8S)-8-methyl-3-oxodecanoyl-[acp] (MNXM1133928) + CO2 (MNXM13) + a soluble [acyl-carrier protein] (MNXM740695)
Mass and charge balanced.
Compounds:
- a (6S)-6-methyloctanoyl-[acp] (MNXM1133922; metacycM:6-Methyloctanoyl-ACPs), C23H41N3O9PS*2, charge -1, SMILES [*]N[C@@H](COP(=O)([O-])OCC(C)(C)[C@@H](O)C(=O)NCCC(=O)NCCSC(=O)CCCC[C@@H](C)CC)C([*])=O
- H(+) (MNXM1; mnx:PROTON), H, charge 1, SMILES [H+]
- a malonyl-[acp] (MNXM731939; metacycM:MALONYL-ACP), C17H26N3O11PS*2, charge -2, SMILES [*]N[C@@H](COP(=O)([O-])OCC(C)(C)[C@@H](O)C(=O)NCCC(=O)NCCSC(=O)CC(=O)[O-])C([*])=O
- an (8S)-8-methyl-3-oxodecanoyl-[acp] (MNXM1133928; metacycM:8-Methyl-3-Oxo-Decanoyl-ACPs), C25H43N3O10PS*2, charge -1, SMILES [*]N[C@@H](COP(=O)([O-])OCC(C)(C)[C@@H](O)C(=O)NCCC(=O)NCCSC(=O)CC(=O)CCCC[C@@H](C)CC)C([*])=O
- CO2 (MNXM13; chebi:16526), CO2, charge 0, SMILES O=C=O
- a soluble [acyl-carrier protein] (MNXM740695; metacycM:ACP), C14H25N3O8PS*2, charge -1, SMILES [*]N[C@@H](COP(=O)([O-])OCC(C)(C)[C@@H](O)C(=O)NCCC(=O)NCCS)C([*])=O
EC numbers: 2.3.1.179 (beta-ketoacyl-[acyl-carrier-protein] synthase II)

The same reaction in each source database:
- MetaCyc RXN-21621: a (6S)-6-methyloctanoyl-[acp] + a malonyl-[acp] + H+ => an (8S)-8-methyl-3-oxodecanoyl-[acp] + CO2 + a soluble [acyl-carrier protein]
